# IGFBP3
Organism: Homo sapiens
Protein name: Insulin-like growth factor-binding protein 3

Receptors in cell-cell communication lists:
TMEM219 (Insulin-like growth factor-binding protein 3 receptor): listed by CellChatDB v2, CellPhoneDB v5, ConnectomeDB2025, OmniPath ligrecextra; IGFBP signalling; secreted signaling; Signaling by Insulin-like growth factor; ligand-receptor; PMID 20353938
EGFR (Epidermal growth factor receptor): listed by NicheNet v2
IGF1 (Insulin-like growth factor 1): listed by OmniPath ligrecextra; inhibition; PMID 10407151, 12735930, 9446566, 11600567, 1383255, 9497324, 22578544, 10823924
IGF2 (Insulin-like growth factor 2): listed by OmniPath ligrecextra; inhibition; PMID 10407151, 11749962, 9446566, 11600567, 9497324, 22578544
IGFL3 (Insulin growth factor-like family member 3): listed by OmniPath ligrecextra; inhibition